Category: Stratum corneum
Organism: Homo sapiens
Source: UniProt tissue, tissue

Members (7):
CASP14, CERS3, KRT10, KRT14, SPINK5, SPINK9, TINCR